Organism: Mus musculus

Receptors in cell-cell communication lists:
- Tnfrsf1a (Tumor necrosis factor receptor superfamily member 1A): listed by Baccin 2020, Cain 2020, CellChatDB v2, CellTalkDB, ConnectomeDB2025, Ding 2016, LIANA mouse consensus, NicheNet v1, OmniPath ligrecextra, Skelly 2018, Yuzwa 2016; LT signalling; secreted signaling; KEGG: mmu04060; inferred from the human pair; stimulation; Cytokine; secreted ligand; curators' verdict: not expressed; PMID 8171323, 8387891, 8288897, 16189514, 2170974, 8182064, 8381494, 12387745, 1310388, 7995952
- Tnfrsf1b (Tumor necrosis factor receptor superfamily member 1B): listed by Baccin 2020, Cain 2020, CellChatDB v2, CellTalkDB, ConnectomeDB2025, Ding 2016, LIANA mouse consensus, NicheNet v1, OmniPath ligrecextra, Skelly 2018, Yuzwa 2016; LT signalling; secreted signaling; KEGG: mmu04060; inferred from the human pair; stimulation; Cytokine; secreted ligand; curators' verdict: not expressed; PMID 8171323, 8123048, 9552007, 1328224, 2160731, 8182064, 1310388, 7995952
- Tnfrsf14 (Tumor necrosis factor receptor superfamily member 14): listed by Baccin 2020, Cain 2020, CellChatDB v2, CellTalkDB, Ding 2016, LIANA mouse consensus, NicheNet v1, OmniPath ligrecextra, Skelly 2018, Yuzwa 2016; LT signalling; secreted signaling; KEGG: mmu04060; stimulation; Cytokine; secreted ligand; curators' verdict: not expressed; PMID 9462508, 11164894, 9153189, 16189514, 7995952
- Ltbr (Tumor necrosis factor receptor superfamily member 3): listed by Baccin 2020, Cain 2020, CellTalkDB, ConnectomeDB2025, NicheNet v1, OmniPath ligrecextra, Skelly 2018, Yuzwa 2016; stimulation; Cytokine; secreted ligand; curators' verdict: not expressed; PMID 9625757, 8171323, 7594541, 7995952
- Cachd1 (VWFA and cache domain-containing protein 1): listed by Cain 2020, OmniPath ligrecextra, Skelly 2018
- Ednra (Endothelin-1 receptor): listed by Cain 2020, OmniPath ligrecextra, Skelly 2018
- Ripk1 (Receptor-interacting serine/threonine-protein kinase 1): listed by LIANA mouse consensus
- Tnfrsf19 (Tumor necrosis factor receptor superfamily member 19): listed by OmniPath ligrecextra
- Traf2 (TNF receptor-associated factor 2): listed by NicheNet v1; predicted

Ligand: Lta
Protein name: Lymphotoxin-alpha